MNXR121444: reaction in the MetaNetX namespace

Reaction: lycorine (MNXM19118) + NADP(+) (MNXM5) + H2O (WATER) = H(+) (MNXM1) + caranine (MNXM45477) + O2 (MNXM735438) + NADPH (MNXM738702)
Mass and charge balanced.
EC numbers: 1.14.13

The same reaction in each source database:
- MetaCyc RXN-18152: caranine + dioxygen + NADPH + H+ => lycorine + H2O + NADP+
- ModelSEED rxn42351: NADPH + O2 + H+ + Caranine = H2O + NADP + Lycorine
